Organism: Bacillus cereus (strain ATCC 10987 / NRS 248)

Sub-pathway: L-tryptophan from chorismate
Step 2 of 5: Anthranilate phosphoribosyltransferase, gene trpD (BCE_1358), UniProt Q73BR0, EC 2.4.2.18
  N-(5-phospho-beta-D-ribosyl)anthranilate + diphosphate = 5-phospho-alpha-D-ribose 1-diphosphate + anthranilate [RHEA:11768]
  Cofactors: Mg(2+)
  Evidence for the pathway: by sequence model
Step 3 of 5: N-(5'-phosphoribosyl)anthranilate isomerase, gene trpF (BCE_1360), UniProt Q73BQ8, EC 5.3.1.24
  N-(5-phospho-beta-D-ribosyl)anthranilate = 1-(2-carboxyphenylamino)-1-deoxy-D-ribulose 5-phosphate [RHEA:21540]
  Evidence for the pathway: by sequence model
Step 4 of 5: Indole-3-glycerol phosphate synthase, gene trpC (BCE_1359), UniProt Q73BQ9, EC 4.1.1.48
  1-(2-carboxyphenylamino)-1-deoxy-D-ribulose 5-phosphate + H(+) = (1S,2R)-1-C-(indol-3-yl)glycerol 3-phosphate + CO2 + H2O [RHEA:23476]
  Evidence for the pathway: by sequence model
Step 5 of 5: Tryptophan synthase alpha chain, gene trpA (BCE_1362), UniProt Q73BQ6, EC 4.2.1.20
  (1S,2R)-1-C-(indol-3-yl)glycerol 3-phosphate + L-serine = D-glyceraldehyde 3-phosphate + L-tryptophan + H2O [RHEA:10532]
  Evidence for the pathway: by sequence model
Step 5 of 5: Tryptophan synthase beta chain, gene trpB (BCE_1361), UniProt Q73BQ7, EC 4.2.1.20
  (1S,2R)-1-C-(indol-3-yl)glycerol 3-phosphate + L-serine = D-glyceraldehyde 3-phosphate + L-tryptophan + H2O [RHEA:10532]
  Cofactors: pyridoxal 5'-phosphate
  Evidence for the pathway: by sequence model

Pathway: L-tryptophan biosynthesis (amino-acid biosynthesis) in Bacillus cereus (strain ATCC 10987 / NRS 248).
